Events proposed to cause nephrotoxic ARF
Cancer therapy and renal injury. Robert W. Schrier. J Clin Invest. 2002 Sep 15;110(6):743-745. PMC151139, F1

Events proposed to cause nephrotoxic ARF. As indicated in the text, TNF-α participates in both an early, vascular phase and a later, proinflammatory phase in this response. Red arrows indicate points in the pathway where various protective therapies appear to interfere with nephrotoxicity.
